Regulon: NarP regulon
Species: Shewanella sp ANA-3
Database: RegPrecise 3
Biological process: Nitrate and nitrite respiration
Effector: Nitrite; Nitrate
Regulator family: LuxR
Regulator locus tag: Shewana3_0656
Regulog: NarP - Shewanellaceae
Regulator type: Transcription factor
Regulation mode: activator (repressor)
Size: 38 genes in 20 operons
Method: comparative genomics reconstruction; positions are relative to the first gene's start codon

Regulated operons:
- frdA-frdB. Site: TACCCGTTAAGGAGCA at -19 (score 4.2). Genes: frdA (Shewana3_0403): Fumarate reductase subunit A (EC 1.3.5.4); frdB (Shewana3_0404): Fumarate reductase subunit B (EC 1.3.5.4).
- narQ-narP. Site: TACCTCTTAGGGGGTA at -163 (score 5.1). Genes: narQ (Shewana3_0657): Nitrate/nitrite sensor protein NarQ (EC 2.7.3.-); narP (Shewana3_0656): Nitrate/nitrite response regulator protein NarP, LuxR family.
- SO3058-SO3057-SO3056. Site: TACCTCTTTTTAGGTG at -77 (score 4.5). Genes: SO3058 (Shewana3_1489): Flavocytochrome c, flavin subunit; SO3057 (Shewana3_1490): Phenylalanine/histidine ammonia-lyase family protein; SO3056 (Shewana3_1491): Flavocytochrome c, heme submit.
- SO4520. Site: TACTCCATACGAGGTA at -95 (score 4.4). Genes: SO4520 (Shewana3_3926): Coproporphyrinogen III oxidase, oxygen-independent.
- mtrC-mtrA-mtrB. Site: TACCTCTTTAGAAATA at -203 (score 5.2). Genes: mtrC (Shewana3_2676): Surface localized decaheme cytochrome c lipoprotein, MtrC; mtrA (Shewana3_2677): Periplasmic decaheme cytochrome c, MtrA; mtrB (Shewana3_2678): Outer membrane protein, MtrB.
- fccA. Site: TAACCCTTATTAAGTA at -43 (score 4.7). Genes: fccA (Shewana3_3318): Fumarate reductase flavoprotein subunit (EC 1.3.99.1).
- napD-napA-napG-napH-napB. Site: TACCTCTTGCGAGGTA at -118 (score 4.8). Genes: napD (Shewana3_3429): Periplasmic nitrate reductase component NapD; napA (Shewana3_3430): Periplasmic nitrate reductase precursor (EC 1.7.99.4); napG (Shewana3_3431): Periplasmic nitrate reductase, ferredoxin-type protein NapG; napH (Shewana3_3432): Periplasmic nitrate reductase, polyferredoxin NapH; napB (Shewana3_3433): Nitrate reductase cytochrome c550-type subunit.
- ompW. Site: TACCTCAAAATAAGTA at -132 (score 4.8). Genes: ompW (Shewana3_2775): Outer membrane protein W precursor.
- nrfA. Site: TACCCCCTAAGAGGTA at -77 (score 5.2). Genes: nrfA (Shewana3_0658): Nitrite reductase, cytochrome c(552) (EC 1.7.2.2).
- SO3141. Site: TACCTCCAAAGATATA at -216 (score 4.6). Genes: SO3141 (Shewana3_1409): Nonaheme cytochrome c lipoprotein.
- adhB. Site: TACCCCTTAATTGGTA at -68 (score 5.1). Genes: adhB (Shewana3_2938): Alcohol dehydrogenase, iron-containing (EC 1.1.1.1).
- mtrF. Site: TACCACTTTATAAGTA at -77 (score 4.9). Genes: mtrF (Shewana3_2787): Decaheme cytochrome c MtrF.
- moaA-moaC-moaD-moaE-modA-modB-modC. Site: TACCTGTTTAGGGGTA at -134 (score 4.8). Genes: moaA (Shewana3_0274): Molybdenum cofactor biosynthesis protein MoaA; moaC (Shewana3_0275): Molybdenum cofactor biosynthesis protein MoaC; moaD (Shewana3_0276): Molybdenum cofactor biosynthesis protein MoaD; moaE (Shewana3_0277): Molybdenum cofactor biosynthesis protein MoaE; modA (Shewana3_0278): Molybdenum ABC transporter, substrate-binding protein (TC 3.A.1.8.1); modB (Shewana3_0279): Molybdenum ABC transporter, permease protein (TC 3.A.1.8.1); modC (Shewana3_0280): Molybdenum ABC transporter, ATP-binding protein (TC 3.A.1.8.1).
- omcA. Site: TACCTCTAAAGAAATA at -179 (score 5.1). Genes: omcA (Shewana3_2675): Surface localized decaheme cytochrome c lipoprotein, OmcA.
- nnrS. Site: TACTCAAAAGGAGATA at -77 (score 4). Genes: nnrS (Shewana3_2587): Heme-copper-containing inner membrane protein.
- dnrN. Site: TACTCACTTAGAGATA at -127 (score 4.4). Genes: dnrN (Shewana3_0397): Nitric oxide-dependent regulator DnrN.
- crp. Site: TAACTCTACAGAGTTA at -217 (score 4.2). Genes: crp (Shewana3_0617): Cyclic AMP receptor protein, transcriptional regulator Crp.
- SO3059. Site: CACCTAAAAAGAGGTA at -104 (score 4.2). Genes: SO3059 (Shewana3_1488): Predicted transcriptional activator.
- psrA-psrB-psrC. Site: TACCCCTTTAGGGATA at -181 (score 5.1). Genes: psrA (Shewana3_3619): Polysulfide reductase, subunit A; psrB (Shewana3_3618): Polysulfide reductase, subunit B; psrC (Shewana3_3617): Polysulfide reductase, subunit C.
- omp35. Site: TACCTCTTTAGTAGTA at -255 (score 5.1). Genes: omp35 (Shewana3_0733): Outer membrane porin, predicted.
